Epac signalosome in cardiac hypertrophy and ischemia
Epac Function and cAMP Scaffolds in the Heart and Lung. Marion Laudette, et al. J Cardiovasc Dev Dis. 2018 Mar;5(1):9. PMC5872357, Figure 1

Epac signalosome in cardiac hypertrophy and ischemia. Under adrenergic stimulation, the Epac1–β-arrestin complex is recruited at the β1-AR, and activates a pro-hypertrophic signaling pathway. Epac1 is also scaffolded at the nuclear envelope with phospholipase C (PLC)ε and muscle-specific A-kinase anchoring proteins (mAKAP) to regulate the hypertrophic gene program. In the nuclear/perinuclear region, PLCε increases nuclear Ca2+ content via the activation of the perinuclear IP3 receptor (IP3-R). Epac1 hypertrophic signaling also involves CaMKII-dependent phosphorylation of RyR2, leading to Ca2+ leak from the sarcoplasmic reticulum and subsequent calcineurin (CaN) activation. The anti-hypertrophic action of the growth hormone-releasing hormone (GHRH) or its agonistic analog, MR-409, involves the protein kinase A (PKA)-dependent inhibition of Epac1 expression. MicroRNA-133 (miR-133) is cardioprotective, and targets several components of β1-AR signaling. In the context of cardiac ischemia, mitochondrial Epac1 (MitEpac1) is activated by cAMP produced by the soluble adenylyl cyclase (sAC), and increases Ca2+ overload and ROS accumulation to promote mitochondrial permeability transition pore (MPTP) opening and cardiomyocyte apoptosis. α-KG,α-ketoglutarate; β1-AR, β1-adrenergic receptor; AC, transmembrane adenylyl cyclase; CaMKIIδ, Ca2+/calmodulin-dependent protein kinase II δ-isoform; cAMP, cyclic adenosine monophosphate; DAG, diacylglycerol; GHRH-R, GHRH receptor; GRP75, chaperone glucose-regulated protein 75; HDAC4, histone deacetylase 4; IDH2, isocitrate dehydrogenase 2; IP3, inositol-1,4,5-trisphosphate; IP3R1, IP3 receptor 1; IP3R1, inositol-1,4,5-triphosphate receptor 1; MEF2, myocyte enhancer factor-2; NFAT, nuclear factor of activated T-cells; PIP2, phosphatidylinositol 4,5-biphosphate; ROS, reactive oxygen species; Ser, serine; TCA, tricarboxylic acid cycle; VDAC1, voltage-dependent anion channel 1.

Text mining of the figure suggests these Homo sapiens genes: GHRH, GHRHR, HDAC4, IDH2, RYR2
